Ortholog: methyl-CpG-binding domain protein 1
KEGG ortholog K11589
Symbol: MBD1

Functional classification:
KEGG Orthology (KO) > Brite Hierarchies > Protein families: genetic information processing > Transcription factors
KEGG Orthology (KO) > Brite Hierarchies > Protein families: genetic information processing > Chromosome and associated proteins
Transcription factors > Eukaryotic type > Zinc finger > CXXC CpG-binding proteins
Chromosome and associated proteins > Eukaryotic type > Heterochromatin formation proteins > MBPs (metylated DNA binding proteins)

Genes in model organisms:
Homo sapiens (human): MBD1
Mus musculus (house mouse): Mbd1
Rattus norvegicus (rat): Mbd1
Danio rerio (zebrafish): mbd1b

References:
Sarraf SA and Stancheva I. Methyl-CpG binding protein MBD1 couples histone H3 methylation at lysine 9 by SETDB1 to DNA replication and chromatin assembly. Mol Cell 15:595-605 (2004) PMID:15327775
